A compound

Properties:
Formula: C21H38N. Cl. H2O
Exact mass: 357.2798
Mol weight: 358.00

Name of this compound: Cetylpyridinium chloride
KEGG compound C11307

Comment:
Same as: D01062

Cross-references:
CAS: 6004-24-6
PubChem: 13482
NIKKAJI: J257.089K
